# transforming growth factor
Organism: Homo sapiens
Source: Almen2009, functional category of intercellular communication
Parent category: receptor

Members (10):
ACVR1, ACVR1B, ACVR1C, ACVR2A, ACVR2B, AMHR2, BMPR1A, BMPR2, TGFBR1, TGFBR2